Cefpirome (INN)
KEGG drug D07649
Also called: Cefir (TN)

## Properties
Formula: C22H22N6O5S2
Exact mass: 514.1093
Mol weight: 514.5773

## Efficacy
Antibacterial, Cell wall biosynthesis inhibitor

## Targets
penicillin binding protein

## Pathways of the targets
Peptidoglycan biosynthesis (ko00550)

## Interactions
Drug interaction

## Class
Antibacterial
DG01710  beta-Lactam antibiotic
DG01714  Cephalosporin skeleton group
DG01488  Cephem
DG01777  Fourth-generation cephalosporin
DG01804  Oxyimino beta-lactam

## Classification
Anatomical Therapeutic Chemical (ATC) classification > J ANTIINFECTIVES FOR SYSTEMIC USE > J01 ANTIBACTERIALS FOR SYSTEMIC USE > J01D OTHER BETA-LACTAM ANTIBACTERIALS > J01DE Fourth-generation cephalosporins > J01DE02 Cefpirome
Drug groups > Antibacterial > DG01710  beta-Lactam antibiotic > DG01714  Cephalosporin skeleton group > DG01488  Cephem > DG00587  Cefpirome
Drug groups > Antibacterial > DG01777  Fourth-generation cephalosporin > DG00587  Cefpirome
Drug groups > Antibacterial > DG01804  Oxyimino beta-lactam > DG00587  Cefpirome
Antimicrobials > Antibacterials > Cell wall biosynthesis inhibitor, beta-lactam > Fourth-generation cephalosporin

## Comment
Same as: C11199
ATC code: J01DE02
Chemical structure group: DG00587

## Cross-references
CAS: 84957-29-9
PubChem: 51091953
ChEBI: 3503
LigandBox: D07649
NIKKAJI: J32.848K
